Type: protein
Organism: Homo sapiens

Curated causal relations that act on it:
KLF6 (Krueppel-like factor 6) increases the expression of [this protein] by transcriptional regulation.
  Evidence (PMID 18755691; Mus musculus, LNCaP cell): KLF6 binds directly to and activates the [this protein] promoter.

Regulated entity: ATF3
Identifier: P18847
Protein name: Cyclic AMP-dependent transcription factor ATF-3